Starch and sucrose metabolism

125 reactions in ModelSEED biochemistry, ordered through shared intermediates.

1. UDP-glucose:NAD+ 6-oxidoreductase (rxn00211): H2O + 2 NAD + UDP-glucose <=> 2 NADH + 3 H+ + UDPglucuronate. EC 1.1.1.22; dG'0 -2.5 +/- 0.7 kcal/mol (eQuilibrator)
2. UDP-D-glucuronate carboxy-lyase (UDP-D-xylose-forming) (rxn01007): H+ + UDPglucuronate => CO2 + UDP-xylose. EC 4.1.1.35
3. UDP-glucose glucophosphohydrolase (rxn00212): H2O + UDP-glucose => 2 H+ + Glucose-1-phosphate + UMP. EC 3.6.1.45, 3.6.1.8, 3.6.1.9; dG'0 -10.1 +/- 1.6 kcal/mol (dGPredictor)
4. UTP:alpha-D-glucose-1-phosphate uridylyltransferase (rxn00213): UTP + H+ + Glucose-1-phosphate <=> PPi + UDP-glucose. EC 2.7.7.9; dG'0 0.7 +/- 0.4 kcal/mol (openTECR)
5. UDP-glucose:D-fructose-6-phosphate 2-alpha-D-glucosyltransferase (rxn00553): UDP-glucose + D-fructose-6-phosphate <=> UDP + H+ + 6-Phosphosucrose. EC 2.4.1.14; dG'0 -1.6 +/- 1.5 kcal/mol (dGPredictor)
6. sucrose-6F-phosphate phosphohydrolase (rxn00578): H2O + 6-Phosphosucrose => Phosphate + Sucrose. EC 3.1.3.24; dG'0 -3.3 +/- 1.5 kcal/mol (dGPredictor)
7. sucrose:phosphate alpha-D-glucosyltransferase (rxn00577): Phosphate + Sucrose <=> D-Fructose + Glucose-1-phosphate. EC 2.4.1.7; dG'0 -1.8 +/- 0.2 kcal/mol (openTECR)
8. UDP-glucose:D-fructose 2-alpha-D-glucosyltransferase (rxn00579): UDP-glucose + D-Fructose <=> UDP + H+ + Sucrose. EC 2.4.1.13; dG'0 -1.0 +/- 1.1 kcal/mol (openTECR)
9. Sucrose:(acceptor) 3-oxidoreductase (rxn00580): FAD + Sucrose <=> FADH2 + 3-Ketosucrose. EC 1.1.99.13
10. 1,4-beta-D-Glucan glucohydrolase (rxn03487): H2O + Celloheptaose <=> D-Glucose + Cellohexaose. EC 3.2.1.74; dG'0 -1.7 +/- 0.6 kcal/mol (eQuilibrator)
11. 1,4-beta-D-Glucan glucohydrolase (rxn03488): H2O + Cellohexaose => D-Glucose + Cellopentaose. EC 3.2.1.74; dG'0 -3.3 +/- 1.6 kcal/mol (dGPredictor)
12. 1,4-beta-D-Glucan glucohydrolase (rxn02696): H2O + Cellopentaose => D-Glucose + Cellotetraose. EC 3.2.1.74; dG'0 -4.8 +/- 0.5 kcal/mol (eQuilibrator)
13. 1,4-beta-D-Glucan glucohydrolase (rxn02695): H2O + Cellotetraose <=> D-Glucose + Cellotriose. EC 3.2.1.74; dG'0 -3.3 +/- 1.6 kcal/mol (dGPredictor)
14. cellotriose glucohydrolase (rxn01051): H2O + Cellotriose => D-Glucose + CELB. EC 3.2.1.74; dG'0 -3.3 +/- 1.6 kcal/mol (dGPredictor)
15. cellobiose glucohydrolase (rxn00020): H2O + CELB <=> 2 beta-D-Glucose. EC 3.2.1.21; dG'0 -2.4 +/- 0.6 kcal/mol (openTECR)
16. ADP-glucose: D-glucose 1-alpha-D-glucosyltransferase (rxn15876): beta-D-Glucose + ADPglucose <=> ADP + H+ + TRHL. EC 2.4.1.245; dG'0 -0.6 +/- 0.6 kcal/mol (eQuilibrator)
17. alpha,alpha-trehalose glucohydrolase (rxn00007): H2O + TRHL => 2 D-Glucose. EC 3.2.1.28; dG'0 -2.8 +/- 0.1 kcal/mol (openTECR)
18. Sucrose:2,1-beta-D-fructan 1-beta-D-fructosyltransferase (rxn06618): D-Glucose => Sucrose. EC 2.4.1.9; dG'0 -61.1 +/- 1.6 kcal/mol (dGPredictor)
19. protein-Npi-phospho-L-histidine:sugar phosphotransferase (rxn05899): Sucrose + Protein N-pros-phosphohistidine <=> 6-Phosphosucrose + Protein histidine. EC 2.7.1.69
20. Sucrose 6-phosphate fructohydrolase (rxn02760): H2O + 6-Phosphosucrose => D-glucose-6-phosphate + D-Fructose. EC 3.2.1.26; dG'0 -6.6 +/- 1.6 kcal/mol (dGPredictor)
21. Sucrose:1,4-alpha-D-glucan 4-alpha-D-glucosyltransferase (rxn06050): D-Fructose => Sucrose. EC 2.4.1.125, 2.4.1.4, 2.4.1.5; dG'0 -61.3 +/- 1.6 kcal/mol (dGPredictor)
22. sucrose alpha-glucohydrolase (rxn15069): H2O + Sucrose => alpha-D-Glucose + beta-D-Fructose. EC 3.2.1.20, 3.2.1.26, 3.2.1.48; dG'0 -5.0 +/- 0.7 kcal/mol (eQuilibrator)
23. ATP:alpha-D-glucose 6-phosphotransferase (rxn15249): ATP + alpha-D-Glucose <=> ADP + H+ + alpha-D-Glucose 6-phosphate. EC 2.7.1.1, 2.7.1.2; dG'0 -3.3 +/- 0.3 kcal/mol (openTECR)
24. alpha-D-Glucose 6-phosphate phosphohydrolase (rxn15250): H2O + alpha-D-Glucose 6-phosphate => Phosphate + alpha-D-Glucose. EC 3.1.3.9; dG'0 -2.7 +/- 0.3 kcal/mol (openTECR)
25. 1,4-alpha-D-Glucan:1,4-alpha-D-glucan 4-alpha-D-glycosyltransferase (rxn15533): Amylose + alpha-D-Glucose <=> alpha-Maltose. EC 2.4.1.25
26. maltose glucohydrolase (rxn15010): H2O + alpha-Maltose <=> 2 alpha-D-Glucose. EC 3.2.1.20; dG'0 -2.4 +/- 0.6 kcal/mol (openTECR)
27. ADP-glucose: D-glucose 1-alpha-D-glucosyltransferase (rxn15877): ADPglucose + alpha-D-Glucose <=> ADP + H+ + TRHL. EC 2.4.1.245; dG'0 -0.6 +/- 0.6 kcal/mol (eQuilibrator)
28. alpha,alpha-Trehalose:orthophosphate beta-D-glucosyltransferase (rxn01966): Phosphate + TRHL <=> D-Glucose + beta-D-Glucose 1-phosphate. EC 2.4.1.64; dG'0 1.3 +/- 0.6 kcal/mol (openTECR)
29. beta-D-Glucose 1-phosphate 1,6-phosphomutase (rxn01967): beta-D-Glucose 1-phosphate <=> beta-D-Glucose 6-phosphate. EC 5.4.2.6; dG'0 -1.7 +/- 0.6 kcal/mol (openTECR)
30. UDP-glucose:glycogen 4-alpha-D-glucosyltransferase (rxn05800): UDP => UDP-glucose. EC 2.4.1.11, 2.4.1.12, 2.4.1.168, 2.4.1.183, 2.4.1.34; dG'0 -59.7 +/- 1.6 kcal/mol (dGPredictor)
31. 1,3-beta-D-Glucan glucanohydrolase (rxn05807): H2O => D-Glucose. EC 3.2.1.3, 3.2.1.39, 3.2.1.59, 3.2.1.74, 3.2.1.84; dG'0 -68.0 +/- 1.5 kcal/mol (dGPredictor)
32. ADP-glucose: D-glucose 1-alpha-D-glucosyltransferase (rxn13954): D-Glucose + ADPglucose <=> ADP + H+ + TRHL. EC 2.4.1.245; dG'0 -0.4 +/- 0.5 kcal/mol (eQuilibrator)
33. R02780 (rxn11965): TRHL + Protein N-pros-phosphohistidine <=> Trehalose 6-phosphate + Protein histidine. EC 2.7.1.69
34. alpha,alpha-Trehalose-6-phosphate phosphoglucohydrolase (rxn00606): H2O + Trehalose 6-phosphate <=> D-Glucose + D-glucose-6-phosphate. EC 3.2.1.122, 3.2.1.93; dG'0 -3.4 +/- 1.6 kcal/mol (dGPredictor)
35. Isomaltose 6-alpha-D-glucanohydrolase (rxn14329): D-Glucose => H2O + Brachiose. EC 3.2.1.10; dG'0 -99.0 +/- 1.6 kcal/mol (dGPredictor)
36. Isomaltose 6-alpha-D-glucanohydrolase (rxn15233): H2O + Brachiose <=> beta-D-Glucose + alpha-D-Glucose. EC 3.2.1.10; dG'0 -1.8 +/- 0.5 kcal/mol (openTECR)
37. 1,4-beta-D-Glucan glucohydrolase (rxn15520): H2O + Celloheptaose <=> beta-D-Glucose + Cellohexaose. EC 3.2.1.74; dG'0 -1.5 +/- 0.6 kcal/mol (eQuilibrator)
38. R06109 (rxn15522): H2O + Cellohexaose <=> beta-D-Glucose + Cellopentaose. EC 3.2.1.74; dG'0 -3.1 +/- 0.5 kcal/mol (eQuilibrator)
39. 1,4-beta-D-Glucan glucohydrolase (rxn15427): H2O + Cellopentaose => beta-D-Glucose + Cellotetraose. EC 3.2.1.74; dG'0 -4.6 +/- 0.5 kcal/mol (eQuilibrator)
40. 1,4-beta-D-Glucan glucohydrolase (rxn15425): H2O + Cellotetraose <=> beta-D-Glucose + Cellotriose. EC 3.2.1.74
41. cellotriose glucohydrolase (rxn15202): H2O + Cellotriose <=> alpha-Cellobiose + alpha-D-Glucose. EC 3.2.1.74
42. cellobiose glucohydrolase (rxn15033): H2O + alpha-Cellobiose <=> 2 alpha-D-Glucose. EC 3.2.1.21; dG'0 -2.4 +/- 0.6 kcal/mol (openTECR)
43. 1,4-beta-D-Glucan glucohydrolase (rxn15521): H2O + Celloheptaose <=> Cellohexaose + alpha-D-Glucose. EC 3.2.1.74; dG'0 -1.5 +/- 0.6 kcal/mol (eQuilibrator)
44. R06109 (rxn15523): H2O + Cellohexaose <=> Cellopentaose + alpha-D-Glucose. EC 3.2.1.74; dG'0 -3.1 +/- 0.5 kcal/mol (eQuilibrator)
45. 1,4-beta-D-Glucan glucohydrolase (rxn15428): H2O + Cellopentaose => Cellotetraose + alpha-D-Glucose. EC 3.2.1.74; dG'0 -4.6 +/- 0.5 kcal/mol (eQuilibrator)
46. 1,4-beta-D-Glucan glucohydrolase (rxn15426): H2O + Cellotetraose <=> Cellotriose + alpha-D-Glucose. EC 3.2.1.74
47. cellotriose glucohydrolase (rxn15203): H2O + Cellotriose <=> beta-D-Glucose + beta-Cellobiose. EC 3.2.1.74
48. cellobiose glucohydrolase (rxn15007): H2O + beta-Cellobiose <=> 2 beta-D-Glucose. EC 3.2.1.21; dG'0 -2.4 +/- 0.6 kcal/mol (openTECR)
49. cellobiose:phosphate alpha-D-glucosyltransferase (rxn15098): Phosphate + beta-Cellobiose <=> Glucose-1-phosphate + beta-D-Glucose. EC 2.4.1.20; dG'0 0.9 +/- 0.1 kcal/mol (openTECR)
50. ATP:alpha-D-glucose-1-phosphate adenylyltransferase (rxn00695): ATP + H+ + Glucose-1-phosphate <=> PPi + ADPglucose. EC 2.7.7.27; dG'0 -0.1 +/- 0.0 kcal/mol (openTECR)
51. ADP-glucose Glucose-1-phosphohydrolase (rxn00697): H2O + ADPglucose => AMP + 2 H+ + Glucose-1-phosphate. EC 3.6.1.21; dG'0 -2.8 +/- 0.0 kcal/mol (openTECR)
52. ATP:D-glucose-1-phosphate 6-phosphotransferase (rxn00696): ATP + H+ + Glucose-1-phosphate <=> ADP + alpha-D-glucose-1,6-biphosphate. EC 2.7.1.10
53. D-xylose xylohydrolase (rxn06000): H2O => Xylose. EC 3.2.1.37; dG'0 -48.8 +/- 1.7 kcal/mol (dGPredictor)
54. Poly(1,4-alpha-D-galacturonate) galacturonohydrolase (rxn06064): H2O => D-Galacturonate. EC 3.2.1.15, 3.2.1.67
55. 1,4-alpha-D-Glucan glucanohydrolase (rxn06093): H2O <=> Dextrin. EC 3.2.1.1
56. ADP-glucose:1,4-alpha-D-glucan 4-alpha-D-glucosyltransferase (rxn06165): ADP => ADPglucose. EC 2.4.1.21; dG'0 -62.3 +/- 1.7 kcal/mol (dGPredictor)
57. 1,4-(1,3;1,4)-beta-D-Glucan 4-glucanohydrolase (rxn06271): H2O => CELB. EC 3.2.1.4, 3.2.1.91; dG'0 -132.7 +/- 1.7 kcal/mol (dGPredictor)
58. cellobiose glucohydrolase (rxn00222): H2O + CELB => 2 D-Glucose. EC 3.2.1.21, 3.2.1.74; dG'0 -2.4 +/- 0.6 kcal/mol (openTECR)
59. 1,4-alpha-D-Glucan:1,4-alpha-D-glucan 4-alpha-D-glycosyltransferase (rxn15532): D-Glucose + Amylose <=> Maltose. EC 2.4.1.25
60. maltose glucohydrolase (rxn00022): H2O + Maltose => 2 D-Glucose. EC 3.2.1.20; dG'0 -3.4 +/- 0.1 kcal/mol (openTECR)
61. cellobiose:phosphate alpha-D-glucosyltransferase (rxn00698): Phosphate + CELB <=> D-Glucose + Glucose-1-phosphate. EC 2.4.1.20; dG'0 0.9 +/- 0.1 kcal/mol (openTECR)
62. GTP:alpha-D-glucose-1-phosphate guanylyltransferase (rxn00700): GTP + H+ + Glucose-1-phosphate <=> PPi + GDP-glucose. EC 2.7.7.34; dG'0 0.1 +/- 1.0 kcal/mol (openTECR)
63. GDPglucose sugarphosphohydrolase (rxn00919): H2O + GDP-glucose => 2 H+ + Glucose-1-phosphate + GMP. EC 3.6.1.21; dG'0 -10.1 +/- 1.6 kcal/mol (dGPredictor)
64. CTP:alpha-D-glucose-1-phosphate cytidylyltransferase (rxn00702): CTP + H+ + Glucose-1-phosphate <=> PPi + CDP-glucose. EC 2.7.7.33; dG'0 0.2 +/- 0.2 kcal/mol (openTECR)
65. 1,4-beta-D-Glucan glucohydrolase (rxn06272): H2O => beta-D-Glucose. EC 3.2.1.21, 3.2.1.3
66. alpha,alpha-Trehalose:orthophosphate beta-D-glucosyltransferase (rxn15359): Phosphate + TRHL <=> beta-D-Glucose + beta-D-Glucose 1-phosphate. EC 2.4.1.64; dG'0 1.3 +/- 0.6 kcal/mol (openTECR)
67. Maltose:phosphate 1-beta-D-glucosyltransferase (rxn01132): Phosphate + Maltose <=> D-Glucose + beta-D-Glucose 1-phosphate. EC 2.4.1.8; dG'0 0.9 +/- 0.1 kcal/mol (openTECR)
68. Maltose:phosphate 1-beta-D-glucosyltransferase (rxn15222): Phosphate + Maltose <=> beta-D-Glucose 1-phosphate + alpha-D-Glucose. EC 2.4.1.8; dG'0 0.9 +/- 0.1 kcal/mol (openTECR)
69. R06103 (rxn15002): H2O + TRHL <=> 2 alpha-D-Glucose. EC 3.2.1.28; dG'0 -2.8 +/- 0.1 kcal/mol (openTECR)
70. alpha,alpha-Trehalose-6-phosphate phosphoglucohydrolase (rxn15073): H2O + Trehalose 6-phosphate <=> alpha-D-Glucose + alpha-D-Glucose 6-phosphate. EC 3.2.1.122
71. UDPglucose:D-glucose-6-phosphate 1-alpha-D-glucosyltransferase (rxn15362): UDP-glucose + alpha-D-Glucose 6-phosphate <=> UDP + H+ + Trehalose 6-phosphate. EC 2.4.1.15; dG'0 -2.3 +/- 0.0 kcal/mol (openTECR)
72. Trehalose-6-phosphate phosphohydrolase (rxn02004): H2O + Trehalose 6-phosphate <=> Phosphate + TRHL. EC 3.1.3.12; dG'0 -3.3 +/- 1.5 kcal/mol (dGPredictor)
73. alpha,alpha-Trehalose:orthophosphate beta-D-glucosyltransferase (rxn15360): Phosphate + TRHL <=> beta-D-Glucose 1-phosphate + alpha-D-Glucose. EC 2.4.1.64; dG'0 1.3 +/- 0.6 kcal/mol (openTECR)
74. R06115 (rxn15075): H2O + maltose-6-phosphate <=> alpha-D-Glucose + alpha-D-Glucose 6-phosphate. EC 3.2.1.122; dG'0 -2.9 +/- 0.6 kcal/mol (eQuilibrator)
75. alpha-D-Glucose 6-phosphate ketol-isomerase (rxn15364): alpha-D-Glucose 6-phosphate <=> beta-D-Fructose 6-phosphate. EC 5.3.1.9; dG'0 0.7 +/- 0.3 kcal/mol (openTECR)
76. UDP-glucose:D-fructose-6-phosphate 2-alpha-D-glucosyltransferase (rxn15062): UDP-glucose + beta-D-Fructose 6-phosphate <=> UDP + H+ + 6-Phosphosucrose. EC 2.4.1.14; dG'0 1.1 +/- 0.7 kcal/mol (eQuilibrator)
77. GDPglucose:1,4-beta-D-glucan 4-beta-D-glucosyltransferase (rxn06273): GDP => GDP-glucose. EC 2.4.1.29; dG'0 -59.7 +/- 1.6 kcal/mol (dGPredictor)
78. Cyclomaltodextrin dextrin-hydrolase (decyclizing) (rxn06316): H2O + Cyclomaltodextrin <=> Maltodextrin. EC 3.2.1.54
79. UDP-D-xylose:1,4-beta-D-xylan 4-beta-D-xylosyltransferase (rxn06535): UDP => UDP-xylose. EC 2.4.2.24
80. D-xylose xylohydrolase (rxn15193): H2O => alpha-D-Xylose. EC 3.2.1.37
81. D-xylose xylohydrolase (rxn15194): H2O => beta-D-Xylose. EC 3.2.1.37
82. 1,4-alpha-D-Glucan glucohydrolase (rxn15251): H2O => alpha-D-Glucose. EC 3.2.1.3, 3.2.1.58, 3.2.1.59
83. cellobiose:phosphate alpha-D-glucosyltransferase (rxn15097): Phosphate + alpha-Cellobiose <=> Glucose-1-phosphate + alpha-D-Glucose. EC 2.4.1.20; dG'0 0.9 +/- 0.1 kcal/mol (openTECR)
84. alpha-D-Glucose 1-phosphate 1,6-phosphomutase (rxn00704): Glucose-1-phosphate <=> D-glucose-6-phosphate. EC 5.4.2.2, 5.4.2.5; dG'0 -1.7 +/- 0.6 kcal/mol (openTECR)
85. Poly(1,4-alpha-D-galacturonate) galacturonohydrolase (rxn15292): H2O => galacturonate. EC 3.2.1.15
86. 1,4-(1,3;1,4)-beta-D-Glucan 4-glucanohydrolase (rxn15376): H2O => alpha-Cellobiose. EC 3.2.1.4
87. 1,4-(1,3;1,4)-beta-D-Glucan 4-glucanohydrolase (rxn15377): H2O => beta-Cellobiose. EC 3.2.1.4
88. 2,6-beta-D-Fructan fructanohydrolase (rxn15543): H2O <=> (nothing). EC 3.2.1.1, 3.2.1.65; dG'0 56.7 +/- 0.0 kcal/mol (Group contribution)
89. Maltose-6'-phosphate 6-phosphoglucohydrolase (rxn00607): H2O + maltose-6-phosphate => D-Glucose + D-glucose-6-phosphate. EC 3.2.1.122; dG'0 -4.9 +/- 0.6 kcal/mol (eQuilibrator)
90. Isomaltose 6-alpha-D-glucanohydrolase (rxn39310): H2O + Brachiose <=> D-Glucose + alpha-D-Glucose. EC 3.2.1.10; dG'0 -1.8 +/- 0.5 kcal/mol (openTECR)
91. D-Glucose-1-phosphate:D-glucose-1-phosphate 6-phosphotransferase (rxn39279): 2 Glucose-1-phosphate <=> D-glucose-1,6-biphosphate + alpha-D-Glucose
92. ATP:D-glucose-1-phosphate 6-phosphotransferase (rxn39278): ATP + Glucose-1-phosphate <=> ADP + H+ + D-glucose-1,6-biphosphate. EC 2.7.1.10; dG'0 -3.8 +/- 1.5 kcal/mol (dGPredictor)
93. 3-phospho-D-glyceroyl-phosphate:alpha-D-glucose-1-phosphate 6-phosphotransferase (rxn39305): Glucose-1-phosphate + 1,3-Bisphospho-D-glycerate <=> H+ + 3-Phosphoglycerate + D-glucose-1,6-biphosphate. EC 2.7.1.106; dG'0 -8.8 +/- 1.5 kcal/mol (dGPredictor)
94. D-Glucose-1-phosphate:D-glucose-1-phosphate 6-phosphotransferase (rxn00705): 2 H+ + 2 Glucose-1-phosphate <=> D-Glucose + alpha-D-glucose-1,6-biphosphate. EC 2.7.1.41
95. UDP-glucuronate 4-epimerase (rxn01008): UDPglucuronate <=> UDPgalacturonate. EC 5.1.3.6; dG'0 0.2 +/- 0.3 kcal/mol (openTECR)
96. UDP-D-galacturonate:1,4-alpha-poly-D-galacturonate 4-alpha-D-galacturonosyltransferase (rxn06879): UDPgalacturonate <=> UDP + Pectin. EC 2.4.1.43
97. Pectin pectylhydrolase (rxn15321): H2O + Pectin <=> Methanol + Pectate. EC 3.1.1.11
98. Maltose alpha-D-glucosylmutase (rxn01134): Maltose <=> TRHL. EC 5.4.99.16; dG'0 -0.6 +/- 0.5 kcal/mol (eQuilibrator)
99. Maltose alpha-D-glucosylmutase (rxn15225): alpha-Maltose <=> TRHL. EC 5.4.99.16; dG'0 -0.7 +/- 0.7 kcal/mol (eQuilibrator)
100. 3-phospho-D-glyceroyl-phosphate:alpha-D-glucose-1-phosphate 6-phosphotransferase (rxn01215): H+ + Glucose-1-phosphate + 1,3-Bisphospho-D-glycerate <=> 3-Phosphoglycerate + alpha-D-glucose-1,6-biphosphate. EC 2.7.1.106
101. beta-D-glucuronoside glucuronosohydrolase (rxn06005): H2O + Glucuronide <=> Alcohol + Glucuronate. EC 3.2.1.31
102. Dextrin 6-alpha-D-glucanohydrolase (rxn06094): H2O + Starch <=> D-Glucose + Amylose. EC 3.2.1.33
103. 1,4-alpha-D-Glucan:1,4-alpha-D-glucan 6-alpha-D-(1,4-alpha-D-glucano)-transferase (rxn06095): Amylose <=> Starch. EC 2.4.1.18
104. 1,4-alpha-D-Glucan:orthophosphate alpha-D-glucosyltransferase (rxn06096): Phosphate + Starch <=> Glucose-1-phosphate + Amylose. EC 2.4.1.1
105. phosphoglucose mutase (rxn20583): Glucose-1-phosphate <=> alpha-D-Glucose 6-phosphate. EC 5.4.2.2; dG'0 -1.7 +/- 0.6 kcal/mol (openTECR)
106. Sucrose 6-phosphate fructohydrolase (rxn39433): H2O + Sucrose 6-phosphate <=> alpha-D-Glucose 6-phosphate + beta-D-Fructose
107. ATP:D-fructose 6-phosphotransferase (rxn15435): ATP + beta-D-Fructose <=> ADP + H+ + beta-D-Fructose 6-phosphate. EC 2.7.1.1, 2.7.1.4; dG'0 -3.8 +/- 1.5 kcal/mol (dGPredictor)
108. 1,4-alpha-D-Glucan maltohydrolase (rxn06097): H2O + Starch <=> Maltose + Maltodextrin. EC 3.2.1.2
109. Protein-N(pai)-phosphohistidine:sugar N(pai)-phosphotransferase (rxn06592): Maltose + Protein N-pros-phosphohistidine <=> maltose-6-phosphate + Protein histidine. EC 2.7.1.69
110. UDP-glucose:beta-D-glucosyltransferase (acceptor-unspecific) (rxn06402): UDP-glucose + ROH <=> UDP + H+ + D-Glucoside. EC 2.4.1.35
111. D-Glucoside glucohydrolase (rxn06403): H2O + D-Glucoside <=> D-Glucose + ROH. EC 3.2.1.21
112. UDPglucuronate beta-D-glucuronosyltransferase (acceptor-unspecific) (rxn14014): UDPglucuronate + ROH <=> UDP + H+ + Glucuronide. EC 2.4.1.17
113. beta-D-glucuronoside glucuronosohydrolase (rxn15210): H2O + Glucuronide <=> Alcohol + beta-D-Glucuronic acid. EC 3.2.1.31
114. maltose glucohydrolase (rxn15011): H2O + Maltose => 2 alpha-D-Glucose. EC 3.2.1.20; dG'0 -2.4 +/- 0.6 kcal/mol (openTECR)
115. 1,4-alpha-D-Glucan maltohydrolase (rxn15299): H2O + Starch <=> alpha-Maltose + Maltodextrin. EC 3.2.1.2
116. Protein-N(pai)-phosphohistidine:sugar N(pai)-phosphotransferase (rxn15448): alpha-Maltose + Protein N-pros-phosphohistidine <=> maltose-6-phosphate + Protein histidine. EC 2.7.1.69
117. ATP:alpha-maltose 1-phosphotransferase (rxn16790): ATP + Maltose <=> ADP + H+ + alpha-Maltose 1-phosphate. EC 2.7.1.175; dG'0 -2.4 +/- 1.5 kcal/mol (dGPredictor)
118. alpha-maltose 1-phosphate:(1->4)-alpha-D-glucan 4-alpha-D-maltosyltransferase (rxn16840): alpha-Maltose 1-phosphate <=> Phosphate + 2 Amylose. EC 2.4.99.16
119. ATP:alpha-maltose 1-phosphotransferase (rxn16791): ATP + alpha-Maltose <=> ADP + H+ + alpha-Maltose 1-phosphate. EC 2.7.1.175; dG'0 -1.1 +/- 0.4 kcal/mol (eQuilibrator)
120. R09995 (rxn16841): H2O + Starch <=> TRHL
121. protein-Npi-phospho-L-histidine:sugar phosphotransferase (rxn39272): Sucrose + Protein N-pros-phosphohistidine <=> Protein histidine + Sucrose 6-phosphate
122. Dextrin 6-alpha-D-glucanohydrolase (rxn39323): H2O + Starch <=> Amylose + alpha-D-Glucose
123. 1,4-alpha-D-Glucan maltohydrolase (rxn39324): Starch <=> Maltose + Maltodextrin
124. D-Glucoside glucohydrolase (rxn39403): H2O + D-Glucoside <=> ROH + alpha-D-Glucose
125. unnamed reaction (rxn39960): Starch <=> TRHL